Pathway: fatty acid biosynthesis
Organism: Yersinia pseudotuberculosis serotype I (strain IP32953)

Class: Lipid metabolism

Member: Acyl carrier protein, gene acpP (YPTB2470), UniProt Q669L4
  Location: Cytoplasm
  Function: Carrier of the growing fatty acid chain in fatty acid biosynthesis.
  Evidence for the pathway: by sequence model
Member: 3-hydroxydecanoyl-[acyl-carrier-protein] dehydratase, gene fabA (YPTB1450), UniProt Q66CF3, EC 4.2.1.59, 5.3.3.14
  a (3R)-hydroxyacyl-[ACP] = a (2E)-enoyl-[ACP] + H2O [RHEA:13097]
  (3R)-hydroxydecanoyl-[ACP] = (2E)-decenoyl-[ACP] + H2O [RHEA:41860]
  (2E)-decenoyl-[ACP] = (3Z)-decenoyl-[ACP] [RHEA:23568]
  Location: Cytoplasm
  Function: Necessary for the introduction of cis unsaturation into fatty acids. Catalyzes the dehydration of (3R)-3-hydroxydecanoyl-ACP to E-(2)-decenoyl-ACP and then its isomerization to Z-(3)-decenoyl-ACP. Can catalyze the dehydratase reaction for beta-hydroxyacyl-ACPs with saturated chain lengths up to 16:0, being most active on intermediate chain length.
  Evidence for the pathway: by sequence model
Member: Beta-ketoacyl-[acyl-carrier-protein] synthase III, gene fabH (YPTB2473), UniProt Q669L1, EC 2.3.1.180
  malonyl-[ACP] + acetyl-CoA + H(+) = 3-oxobutanoyl-[ACP] + CO2 + CoA [RHEA:12080]
  Location: Cytoplasm
  Evidence for the pathway: by sequence model
Member: Enoyl-[acyl-carrier-protein] reductase [NADH], gene fabV (YPTB3950), UniProt Q663S5, EC 1.3.1.9
  a 2,3-saturated acyl-[ACP] + NAD(+) = a (2E)-enoyl-[ACP] + NADH + H(+) [RHEA:10240]
  Function: Involved in the final reduction of the elongation cycle of fatty acid synthesis (FAS II). Catalyzes the reduction of a carbon-carbon double bond in an enoyl moiety that is covalently linked to an acyl carrier protein (ACP).
  Evidence for the pathway: by sequence model
